Ortholog: sanguinarine reductase
KEGG ortholog K20145
Symbol: SARED1
EC: 1.3.1.107
